Curated chemical-gene interactions, Comparative Toxicogenomics Database
Organism: Rattus norvegicus

The compound binds to protein:
- Afp (PMID 25349334)

Compound: 4-(heptyloxy)phenol (MeSH C527833)
